# CceR (GapR) regulon

Organism: Paracoccus denitrificans PD1222
Source: RegPrecise 3
Regulator type: Transcription factor
Size: 17 genes in 10 operons
Method: comparative genomics reconstruction; positions are relative to the first gene's start codon

Regulated operons:
- zwf-pgl-pgi. Site: GCCTGAAACCGCTATCATCC at -65 (score 4.1). Genes: zwf (Pden_1952): Glucose-6-phosphate 1-dehydrogenase (EC 1.1.1.49); pgl (Pden_1951): 6-phosphogluconolactonase (EC 3.1.1.31), eukaryotic type; pgi (Pden_1950): Glucose-6-phosphate isomerase (EC 5.3.1.9).
- pykA. Site: CGACGATAGCGCAAACATGC at -32 (score 5.2). Genes: pykA (Pden_2276): Pyruvate kinase (EC 2.7.1.40).
- pckA. Sites: AAATGATTGCGCTAACCGTC at -132 (score 4.6); CTCTGATTGCGCTAACCCTG at -113 (score 4.5). Genes: pckA (Pden_2852): Phosphoenolpyruvate carboxykinase (EC 4.1.1.49).
- fba. Site: TTCCGTTAGCGCAATCGCGA at -74 (score 4.6). Genes: fba (Pden_1920): Fructose-bisphosphate aldolase class I (EC 4.1.2.13).
- gapB. Site: CAATTGCACCGCTAACATCG at -124 (score 4). Genes: gapB (Pden_4465): Glyceraldehyde-3-phosphate dehydrogenase (EC 1.2.1.13).
- cceR. Site: AAAAGATAACGGTAACATGA at -39 (score 4.1). Genes: cceR (Pden_1978): Transcriptional regulator for central carbohydrate metabolism, LacI family.
- eda. Site: CTCAGTTAACGCTAACACAC at -85 (score 5). Genes: eda (Pden_1245): 2-dehydro-3-deoxyphosphogluconate aldolase (EC 4.1.2.14).
- edd. Site: CAATGTTACCGCTAACAGGA at -48 (score 5.4). Genes: edd (Pden_1955): Phosphogluconate dehydratase (EC 4.2.1.12).
- scrK. Site: GGCAGTTACCGCTATCAGGA at -77 (score 4.9). Genes: scrK (Pden_2946): Fructokinase (EC 2.7.1.4).
- atpH-atpA-atpG-atpD-atpC-atpI. Site: AGGTGTTTGCGCAATCGGTT at -153 (score 4.7). Genes: atpH (Pden_3815): ATP synthase delta chain (EC 3.6.3.14); atpA (Pden_3816): ATP synthase alpha chain (EC 3.6.3.14); atpG (Pden_3817): ATP synthase gamma chain (EC 3.6.3.14); atpD (Pden_3818): ATP synthase beta chain (EC 3.6.3.14); atpC (Pden_3819): ATP synthase epsilon chain (EC 3.6.3.14); atpI (Pden_3820): ATP synthase protein I.

Biological process: Central carbohydrate metabolism
Effector: 6-phosphogluconate
Regulator family: LacI
Regulator locus tag: Pden_1978
Regulog: CceR (GapR) - Rhodobacterales
